Pathway figure: Basic mechanism of action of temozolomide in the treatment of gliomas
Paper: Glucose and antidiabetic therapy in temozolomide resistance in glioblastoma. Emir Begagić, et al. World J Clin Oncol. 2025 Aug 24;16(8). PMC12400205, F1

Caption: The basic mechanism of action of temozolomide in the treatment of gliomas. Temozolomide reaches high-grade glioma cells after passing through the blood–brain barrier. The active molecule (MTIC), which methylates DNA bases, splits double-strand DNA, and triggers apoptosis. O6-methylguanine-DNA methyltransferase and other DNA repair pathways are in opposition to MTIC action. MTIC: 5-(3-methyltriazen-1-yl)-imidazole-4-carboxamide; TMZ: Temozolomide; MGMT: O6-methylguanine-DNA methyltransferase; BBB: Blood-brain barrier. This figure was created by BioRender.com (Supplementary material)
